A lipid-related gene of Mus musculus (LIPID MAPS Proteome Database).

Similarity: Contains 1 PH domain.
GO function: catalytic activity (IEA)
GO process: defense response to Gram-positive bacterium (IMP); phosphatidic acid biosynthetic process (ISO); phospholipid biosynthetic process (ISO)
GO component: endosome (ISO); Golgi apparatus (ISO)
Domains: Phospholipase D family; Phospholipase D, eukaryota; Phospholipase D/Transphosphatidylase; Pleckstrin homology domain; Pleckstrin homology-like domain

This is Pld1, phospholipase D1 (Mus musculus).